Virtual Cell model, repository virtualcell/vcdb: CM_PM12648679_MB3::Protein_phosphorylation_sigmoidal

cloned from 'CM_PM12648679_MB3::Protein_phosphorylation_sigmoidal' owned by user shreyasinha28
cloned from 'CM_PM12648679_MB3::Protein_phosphorylation_sigmoidal' owned by user ModelBrick
cloned from 'Tyson_2003_1c' owned by user mblinov


Species
- S: initial t
- R: initial 1
- PR: initial 0

Reactions
1. protein_phos: R => PR
   modifier: S
   rate = ((Vmax * R) / (Km + R))
   with Km = 1 uM, Vmax = S uM.s-1
   in c0
2. protein_dephos: PR <=> R
   rate = ((Vmax * PR) / (Km + PR))
   with Km = 1 uM, Vmax = 1 uM.s-1
   in c0